MNXR148113: UDP-galactose:beta-D-glucosyl-(1<->1)-ceramide beta-1,4-galactosyltransferase

Reaction: UDP (MNXM1102128) + LacCer (MNXM732114) = UDP-alpha-D-galactose (MNXM1104754) + Glucocerebroside (MNXM728861)
Not balanced or not checked.
EC numbers: 2.4.1.274 (glucosylceramide beta-1,4-galactosyltransferase)

The same reaction in each source database:
- ModelSEED rxn02408 (UDP-galactose:beta-D-glucosyl-(1<->1)-ceramide beta-1,4-galactosyltransferase; R03354; UDP-alpha-D-galactose:beta-D-glucosyl-(1<->1)-ceramide 4-beta-D-galactosyltransferase): UDP-galactose + Glucocerebroside = UDP + LacCer
